Caption: Pathway maps of n-3 and n-6 metabolism.
Paper: Exploration of n-6 and n-3 Polyunsaturated Fatty Acids Metabolites Associated with Nutritional Levels in Patients with Severe Stable Chronic Obstructive Pulmonary Disease. Mingshan Xue, et al. Int J Chron Obstruct Pulmon Dis. 2020;15:1633-1642. PMC7360408, F3
Pathway figure: Pathway maps of n-3 and n-6 metabolism
